PXA1 (SGD:S000006068)
Organism: Saccharomyces cerevisiae S288C
Type: Gene Ontology causal activity model

Annotated activities:
- PXA1 has ATPase-coupled transmembrane transporter activity [PMID 8670886]
- PXA1 acts in fatty acid transport [PMID 8670886]
Other statements:
- PXA1 (located in peroxisomal membrane) [PMID 8670886]